Organism: Clavibacter sepedonicus (Clavibacter michiganensis subsp. sepedonicus)

Sub-pathway: 5-aminolevulinate from L-glutamyl-tRNA(Glu)
Step 1 of 2: Glutamyl-tRNA reductase, gene hemA (CMS2850), UniProt B0RBM5, EC 1.2.1.70
  (S)-4-amino-5-oxopentanoate + tRNA(Glu) + NADP(+) = L-glutamyl-tRNA(Glu) + NADPH + H(+) [RHEA:12344]
  Evidence for the pathway: by sequence model
Step 2 of 2: Glutamate-1-semialdehyde 2,1-aminomutase, gene hemL (CMS2838), UniProt B0RBL3, EC 5.4.3.8
  (S)-4-amino-5-oxopentanoate = 5-aminolevulinate [RHEA:14265]
  Cofactors: pyridoxal 5'-phosphate
  Location: Cytoplasm
  Evidence for the pathway: by sequence model

Pathway: protoporphyrin-IX biosynthesis (porphyrin-containing compound metabolism) in Clavibacter sepedonicus (Clavibacter michiganensis subsp. sepedonicus).
